EC 6.3.2.37: UDP-N-acetylmuramoyl-L-alanyl-D-glutamate-D-lysine ligase (BRENDA)
Reaction: ATP + UDP-N-acetyl-alpha-D-muramoyl-L-alanyl-D-glutamate + D-Lysine = ADP + phosphate + UDP-N-acetyl-alpha-D-muramoyl-L-alanyl-gamma-D-glutamyl-Nepsilon-D-lysine
Class: Ligases > Forming carbon-nitrogen bonds > Acid—amino-acid ligases (peptide synthases)
Synonyms: D-lysine-adding enzyme, MurE, MurE synthetase, UDP-MurNAc-L-Ala-D-Glu:D-Lys ligase

Protein:
- Thermotoga maritima, Thermotoga maritima MSB8 / DSM 3109 / ATCC 43589 [Boniface 2006]

Substrates and products:
- UDP-N-acetylmuramoyl-L-Ala-D-Glu + D-Lys + ATP -> UDP-N-acetylmuramoyl-L-Ala-D-Glu-D-Lys + ADP + phosphate (D-lysine is added to UDP-N-acetylmuramoyl-L-Ala-D-Glu with 25% efficiency relative to L-lysine); Thermotoga maritima, Thermotoga maritima MSB8 / DSM 3109 / ATCC 43589 [Boniface 2006]
- UDP-N-acetylmuramoyl-L-Ala-D-Glu + L-Lys + ATP -> UDP-N-acetylmuramoyl-L-Ala-D-Glu-L-Lys + ADP + phosphate; Thermotoga maritima [Boniface 2006]
- UDP-N-acetylmuramoyl-L-Ala-D-Glu + meso-diaminopimelic acid + ATP -> UDP-N-acetylmuramoyl-L-Ala-D-Glu-meso-diaminopimelic acid + ADP + phosphate (meso-diaminopimelic acid is added to UDP-N-acetylmuramoyl-L-Ala-D-Glu with 10% efficiency relative to L-lysine); Thermotoga maritima [Boniface 2006]

Cofactors:
- ATP; Thermotoga maritima [Boniface 2006]

Metals and ions:
- Mg2+ (the optimum Mg2+ concentration for L-lysine adding activity is 15 mM); Thermotoga maritima [Boniface 2006]

Inhibitors (-):
- UDP-N-acetylmuramoyl-L-Ala-D-Glu (strong inhibition by excess UDP-N-acetylmuramoyl-L-Ala-D-Glu is observed); Thermotoga maritima [Boniface 2006]

Molecular weight:
- 56000 Da (SDS-PAGE); Thermotoga maritima [Boniface 2006]

pH optimum:
- 9.4 (for L-lysine adding activity); Thermotoga maritima [Boniface 2006]

Temperature optimum:
- 68 °C (temperature optimum for L-lysine adding activity. At 37°C, the activity is about 25% of the optimal value); Thermotoga maritima [Boniface 2006]

Cloning:
- expressed as C-terminal His6-tagged enzyme in Escherichia coli DH5alpha cells; Thermotoga maritima [Boniface 2006]

Purification:
- Ni-NTA agarose column chromatography, gel filtration; Thermotoga maritima [Boniface 2006]

Names used:
- MurE; Thermotoga maritima [Boniface 2006]
- MurE synthetase; Thermotoga maritima [Boniface 2006]

References:
[Boniface 2006] Boniface, A.; Bouhss, A.; Mengin-Lecreulx, D.; Blanot, D. The MurE synthetase from Thermotoga maritima is endowed with an unusual D-lysine adding activity (2006), J. Biol. Chem., 281, 15680-15686.